Coenzyme A biosynthesis in Mycobacterium avium (strain 104)

Class: Cofactor biosynthesis

Sub-pathway: CoA from (R)-pantothenate
Step 1 of 5: Type III pantothenate kinase, gene coaX (MAV_0553), UniProt A0QA95, EC 2.7.1.33
  (R)-pantothenate + ATP = (R)-4'-phosphopantothenate + ADP + H(+) [RHEA:16373]
  Cofactors: NH4(+), K(+)
  Location: Cytoplasm
  Function: Catalyzes the phosphorylation of pantothenate (Pan), the first step in CoA biosynthesis.
  Evidence for the pathway: by sequence model
Step 4 of 5: Phosphopantetheine adenylyltransferase, gene coaD (MAV_3810), UniProt A0QJ93, EC 2.7.7.3
  (R)-4'-phosphopantetheine + ATP + H(+) = 3'-dephospho-CoA + diphosphate [RHEA:19801]
  Cofactors: Mg(2+)
  Location: Cytoplasm
  Evidence for the pathway: by sequence model
